Organism: Plasmodium falciparum 3D7
EC: 4.3.3.6, 3.5.1.2
Specific function: Catalyzes the hydrolysis of glutamine to glutamate and ammonia as part of the biosynthesis of pyridoxal 5'-phosphate. The resulting ammonia molecule is channeled to the active site of Pdx1.
Domains: SNO (PF01174)

Pathways
Biosynthesis of cofactors (map01240); pyridoxal 5'-phosphate biosynthesis; Vitamin B6 metabolism (map00750)

Gene Ontology
Biological process: pyridoxal phosphate biosynthetic process; response to singlet oxygen; glutamine metabolic process; vitamin B6 biosynthetic process; pyridoxine metabolic process
Cellular component: glutaminase complex; cytosol
Molecular function: pyridoxal 5'-phosphate synthase (glutamine hydrolysing) activity; glutaminase activity

References
PMID 12368864, PMID 16339145, PMID 18350152, PMID 22244765, PMID 15590634

Protein: Pyridoxal 5'-phosphate synthase subunit Pdx2 (gene PDX2, UniProt Q8IIK4, HMDBP13308); also called Pyridoxal 5'-phosphate synthase glutaminase subunit